Organism: Syntrophobacter fumaroxidans (strain DSM 10017 / MPOB)

Sub-pathway: alpha-ribazole from 5,6-dimethylbenzimidazole
Step 1 of 2: Nicotinate-nucleotide--dimethylbenzimidazole phosphoribosyltransferase, gene cobT (Sfum_0323), UniProt A0LF21, EC 2.4.2.21
  5,6-dimethylbenzimidazole + nicotinate beta-D-ribonucleotide = alpha-ribazole 5'-phosphate + nicotinate + H(+) [RHEA:11196]
  Evidence for the pathway: by sequence model

Pathway: alpha-ribazole biosynthesis (nucleoside biosynthesis) in Syntrophobacter fumaroxidans (strain DSM 10017 / MPOB).
